# Pyrimidine degradation

Organism: Bacteria and Archaea
Source: COG database 2024

Orthologous groups:
- RidA: Enamine deaminase RidA/Endoribonuclease Rid7C, YjgF/YER057c/UK114 family (COG0251; category defense mechanisms; PMID 17506874, 22094463, 32205462, 34694905; PDB 1J7H)
- NfnB: Nitroreductase (COG0778; category energy production and conversion; PDB 1F5V)
- PncA: Nicotinamidase-related amidase (COG1335; category coenzyme transport and metabolism, general function prediction only; PDB 1ILW)
- RutF: FMN reductase RutF, DIM6/NTAB family (COG1853; category energy production and conversion; PDB 1EJE)
- SsuD: Flavin-dependent oxidoreductase, luciferase family (includes alkanesulfonate monooxygenase SsuD and methylene tetrahydromethanopterin reductase) (COG2141; category coenzyme transport and metabolism, general function prediction only; PDB 1BRL)
- UraA: Xanthine/uracil permease (COG2233; category nucleotide transport and metabolism; PDB 3QE7)
- YdfG: NADP-dependent 3-hydroxy acid dehydrogenase YdfG (COG4221; category energy production and conversion; PDB 3P19)
